# SRT1, Srt1p (Saccharomyces cerevisiae S288c)

Lipid-related gene in the LIPID MAPS Proteome Database (LMP007359). Gene ID 855127. UniProt Q03175.

Synonyms: -
Alternate names: Srt1p
EC Number: 2.5.1.87
Catalytic Activity: (2E,6E)-farnesyl diphosphate + n isopentenyl diphosphate = n diphosphate + ditrans,polycis-polyprenyl diphosphate (n = 10-55). {ECO:0000303 PubMed:25066056}.
Function: With NUS1, forms the dehydrodolichyl diphosphate syntase (DDS) complex, an essential component of the dolichol monophosphate (Dol-P) biosynthetic machinery. Adds multiple copies of isopentenyl pyrophosphate (IPP) to farnesyl pyrophosphate (FPP) to produce dehydrodolichyl diphosphate (Dedol-PP), a precusrosor of dolichol which is utilized as a sugar carrier in protein glycosylation in the endoplasmic reticulum (ER). {ECO:0000269 PubMed:11442630, ECO:0000269 PubMed:17345630, ECO:0000269 PubMed:25066056}.
Induction: Expression is induced in the stationary phase. {ECO:0000269 PubMed:11442630}.
Pathway: Protein modification; protein glycosylation. {ECO:0000305}.
Similarity: Belongs to the UPP synthase family. {ECO:0000305}.
Subcellular Location: Lipid droplet {ECO:0000269 PubMed:11442630}.
Subunit: Forms an active dehydrodolichyl diphosphate syntase complex with NUS1. {ECO:0000303 PubMed:25066056}.
KEGG pathways: Biosynthesis of secondary metabolites; Terpenoid backbone biosynthesis
Reactome pathways: Synthesis of Dolichyl-phosphate
GO function: dehydrodolichyl diphosphate synthase activity (IDA); prenyltransferase activity (IDA)
GO process: protein glycosylation (IDA)
GO component: lipid particle (IDA)
Domains: Decaprenyl diphosphate synthase-like; Di-trans-poly-cis-decaprenylcistransferase-like, conserved site